Text mining of the figure suggests these Homo sapiens genes: RHOD, ROCK2, ROCK1, LIMK1, MLC1

Caption: Schematic illustration of the Rho/ROCK signaling pathway in trabecular meshwork cells.Abbreviations: RhoGEF, Rho guanine nucleotide exchange factor; ROCK, Rho-associated coiled﻿-coil﻿-containing protein kinase; MLC, myosin light chain; LIMK, Lin-1/Isl-1/Mec-3 kinase; ECM, extracellular matrix.
Paper: Ripasudil Hydrochloride Hydrate in the Treatment of Glaucoma: Safety, Efficacy, and Patient Selection. Sentaro Kusuhara, et al. Clin Ophthalmol. 2020;14:1229-1236. PMC7212985, Figure 1
Pathway figure: Ripasudil Hydrochloride Hydrate in the Treatment of Glaucoma: Safety, Efficacy, and Patient Selection
